One subsystem of iYali, a genome-scale metabolic model of Yarrowia lipolytica: 8 reactions and 11 genes.

reaction | equation | compartment | EC | gene rule | PMID
glutathione oxidoreductase | glutathione disulfide + H+ + NADPH => 2 glutathione + NADP(+) | mitochondrion | 1.8.1.7 | YALI0F21219g and YALI0E18029g | 14672937
ornithine decarboxylase | H+ + ornithine => carbon dioxide + putrescine | cytoplasm | 4.1.1.17 | YALI0B11330g | -
5-oxo-L-proline amidohydrolase (ATP-hydrolysing) | 5-oxoproline + ATP + 2 H2O => ADP + L-glutamate + phosphate | cytoplasm | 3.5.2.9 | YALI0E02398g | -
gamma-glutamylcysteine synthetase | ATP + L-cysteine + L-glutamate => ADP + H+ + L-gamma-glutamyl-L-cysteine + phosphate | cytoplasm | 6.3.2.2 | YALI0E30129g | -
glutathione synthetase | ATP + L-gamma-glutamyl-L-cysteine + L-glycine => ADP + glutathione + H+ + phosphate | cytoplasm | 6.3.2.3 | YALI0C17831g | -
glutathione peridoxase | 2 glutathione + hydrogen peroxide <=> glutathione disulfide + 2 H2O | cytoplasm | 1.11.1.15, 1.11.1.9 | YALI0C05467g or YALI0E02310g | -
glutathione oxidoreductase | glutathione disulfide + H+ + NADPH => 2 glutathione + NADP(+) | cytoplasm | 1.8.1.7 | (YALI0C05467g and YALI0E18029g) or (YALI0B13398g and YALI0E18029g) | -
glutathione gamma-glutamylaminopeptidase | glutathione + H2O <=> L-cysteinylglycine + L-glutamate | cytoplasm | 3.4.19.13 | YALI0C11363g or YALI0C20669g | -

Subsystem: Glutathione metabolism